Hydrogen sulfide biosynthesis in Bradyrhizobium sp. (strain ORS 278)

Class: Sulfur metabolism

Sub-pathway: sulfite from sulfate
Step 1 of 3: Sulfate adenylyltransferase subunit 2, gene cysD (BRADO5192), UniProt A4YYA7, EC 2.7.7.4
  sulfate + ATP + H(+) = adenosine 5'-phosphosulfate + diphosphate [RHEA:18133]
  Evidence for the pathway: by sequence model
